Organism: Burkholderia
Source: RegPrecise 3
Regulator type: Transcription factor
Genomes: Burkholderia vietnamiensis G4 (2 genes); Burkholderia cepacia AMMD (3 genes); Burkholderia sp. 383 (3 genes)
Most common sites: AATGTTTGATTCGTTACACG, CGTGTAACGAATCAAACATT, AATGTATCGTTCATTACATT, TGTGTAATAAAACAAACATT, AATGTACTGTTCATTACATG, AATGTTTGTTTTATTACACA

Regulated gene orthologs, most conserved first:
- eutR (Transcriptional regulator of ethanolamine utilization, RpiR family): 3 of 3 genomes (Bcep1808_5278, Bamb_4138, Bcep18194_B0995)
- PF01019 (Gamma-glutamyltranspeptidase (EC 2.3.2.2)): 3 of 3 genomes (Bcep1808_5277, Bamb_4137, Bcep18194_B0996)
- PF00375 (C4-dicarboxylate transport protein): 2 of 3 genomes (Bamb_4136, Bcep18194_B0997)

Regulog: EutR - Burkholderia
Regulator family: RpiR
